ITSN1: innate immunity interactions
Curated in InnateDB. Organism: Homo sapiens.

- ITSN1 physically interacts with HRAS (physical interaction). fluorescent resonance energy transfer, PMID 12970366; coimmunoprecipitation, PMID 12970366
- ITSN1 physically interacts with SOS1 (physical interaction). gst pull down, PMID 12970366; two hybrid, PMID 20936779; pull down, PMID 10716926